Organism: Rattus norvegicus
Source: CORUM
Purification: chromatography technologies
Reference: PMID 11805283

Subunits (2):
- Mdh1 (malate dehydrogenase 1): Malate dehydrogenase, cytoplasmic 
- Nup58 (nucleoporin 58): Nucleoporin p58/p45

Complex: Nucleic acid channel complex
NACh is a heteromultimeric complex of at least two proteins.
Synonyms: NACh
Functions: nucleoside transmembrane transporter activity; nucleobase-containing compound transport; nucleotide transport; nucleotide transmembrane transporter activity; nucleoside transport; channel activity; plasma membrane
